Left side:
- phloretin: CHEBI:17276; formula C15H14O5, charge 0; SMILES O=C(CCc1ccc(O)cc1)c1c(O)cc(O)cc1O
- ATP [ATP(4−)]: CHEBI:30616; formula C10H12N5O13P3, charge -4; SMILES Nc1ncnc2c1ncn2[C@@H]1O[C@H](COP(=O)([O-])OP(=O)([O-])OP(=O)([O-])[O-])[C@@H](O)[C@H]1O
- H2O [water]: CHEBI:15377; formula H2O, charge 0; SMILES O
Right side:
- phloretin 4-O-phosphate [phloretin 4-O-phosphate(2-)]: CHEBI:747543; formula C15H13O8P, charge -2
- AMP [adenosine 5'-monophosphate(2−)]: CHEBI:456215; formula C10H12N5O7P, charge -2; SMILES Nc1ncnc2c1ncn2[C@@H]1O[C@H](COP(=O)([O-])[O-])[C@@H](O)[C@H]1O
- phosphate [hydrogenphosphate]: CHEBI:43474; formula HO4P, charge -2; SMILES O=P([O-])([O-])O
- 2 x H(+) [hydron]: CHEBI:15378; formula H, charge 1; SMILES [H+]
Status: approved, chemically balanced.

These participants make up RHEA:88031: phloretin + ATP + H2O = phloretin 4-O-phosphate + AMP + phosphate + 2 H(+)
Comment: Published in: Hsu, C., Tsai, H.Y., Chen, S.D., Chang, C.F. and Su, N.W. Molecular insights into a promiscuous dikinase catalyzing monophosphorylation of structurally diverse natural polyphenols. ACS Catalysis 15 (2025) 13179–13191. DOI:10.1021/acscatal.5c03147
